Signaling pathways regulating GSK3 and functions of GSK3 related to mood regulation
Is Glycogen Synthase Kinase-3 a Central Modulator in Mood Regulation?. Xiaohua Li, et al. Neuropsychopharmacology. 2010 Oct;35(11):2143-2154. PMC3055312, F1

Schematic illustration of signaling pathways regulating GSK3 and functions of GSK3 related to mood regulation. GSK3 is regulated by BDNF, serotonin, and dopamine through the Akt signaling pathway, by the NMDA receptor through protein phosphatases, and by Wnt signaling in the Axin-β-catenin protein complex. Active GSK3 phosphorylates substrate proteins and affects gene expression, synaptic plasticity, and neurogenesis, which in turn regulate mood-related behaviors. Abbreviations: α,β,γ, G-protein subunits; β-arr, β-arrestin; BD, bipolar disorder; BDNF, brain-derived neurotrophic factor; DA, dopamine; D2, type 2 dopamine receptor; DISC1, disrupted in schizophrenia 1; GSK3, glycogen synthase kinase-3; 5HT, serotonin; 5HT1A, 1B, 2A, serotonin receptor subtypes; LTD, long term depression; NMDA, N-methyl--aspartic acid; P, phosphorylated; PDK1, phosphoinositide-dependent kinase-1; PI3K, phosphatidylinositol-3-kinase; PP1, PP2A, PP2B, protein phosphatase 1, 2A, and 2B; TF, transcription factors; TrKB, type B tropomyosin-receptor-kinase; YMRS, Young Mania Rating Scale.

Automatic matches of the figure's words to Homo sapiens gene names (unchecked): BDNF, LRP6, LRP5, PDK1, DISC1, CTNNB1, TF
